Versicolorone (cpd31147) in ModelSEED biochemistry

formula C20H17O8, charge -1, mass 386.1002; SMILES CC(=O)CC[C@H](CO)c1c([O-])cc2c(c1O)C(=O)c1c(O)cc(O)cc1C2=O; InChIKey HORUZDQRRJSTED-SECBINFHSA-M

Synonyms: (2S)-versicolorone; 4,5,7-trihydroxy-3-[(2S)-1-hydroxy-5-oxohexan-2-yl]-9,10-dioxo-9,10-dihydroanthracen-2-olate

KEGG C20504; ChEBI 73281

Consumed in:
- NADP + Versicolorone <=> NADPH + 1'-Hydroxyversicolorone (rxn39957, EC 1.1.1.353)
- NADPH + O2 + H+ + Versicolorone => H2O + NADP + Versiconol acetate (rxn40269)